Type: synthetic organic

Targets:
aurora kinase A [AURKA] (inhibitor, inhibition, family selective; pIC50 8.3; human; PMID 20935223)
aurora kinase B [AURKB] (inhibitor, inhibition, family selective; pIC50 8.4; human; PMID 20935223)
aurora kinase C [AURKC] (inhibitor, inhibition, family selective; pIC50 9.0; human; PMID 20935223)

Ligand: AMG-900